cholesterol biosynthesis (plants, early side-chain reductase)

Organisms with evidence: Solanum lycopersicum, Solanum tuberosum, Nicotiana benthamiana, Homo sapiens
Source: MetaCyc

Reactions in order:
1. cycloartenol + NADPH + H+ => cycloartanol + NADP+ (EC 1.3.1.72; RXN-4282)
   enzyme: cycloartenol side chain reductase [Solanum lycopersicum], encoded by SSR2 (A0A0C6G3Q8); located in endoplasmic reticulum membrane
   enzyme: cycloartenol side chain reductase [Solanum tuberosum], encoded by SSR2 (A0A0C6G5J6)
2. cycloartanol + 6 ferrocytochrome b5 + 3 oxygen + 5 H+ => (3β,9β)-4α-demethyl-4α-carboxy-9,19-cyclolanost-3-ol + 6 ferricytochrome b5 + 4 H2O (EC 1.14.18.9; RXN-20433)
   enzyme: cycloartanol C-4α-methyl-monooxygenase [Solanum lycopersicum], encoded by SMO3 (K4AZ72)
   enzyme: cycloartanol C-4α-methyl-monooxygenase, gene not recorded (protein sterol methyl oxidase 3)
3. (3β,9β)-4α-demethyl-4α-carboxy-9,19-cyclolanost-3-ol + NAD+ => 31-norcycloartanone + NADH + CO2 (EC 1.1.1.418; RXN-20434)
   enzyme: (3β,9β)-4α-demethyl-4α-carboxy-9,19-cyclolanost-3-ol 3-dehydrogenase [Nicotiana benthamiana], encoded by 3βHSD (Q14RS5)
   enzyme: (3β,9β)-4α-demethyl-4α-carboxy-9,19-cyclolanost-3-ol 3-dehydrogenase [Solanum lycopersicum], encoded by 3βHSD-2 (K4BA43); located in endoplasmic reticulum membrane
4. 31-norcycloartanone + NADPH + H+ => 31-norcycloartanol + NADP+ (EC 1.1.1.270; RXN-20435)
   enzyme: 31-norcycloartanone reductase [Solanum lycopersicum], encoded by SDR (Q9LEG3)
5. 31-norcycloartanol => 4α,14α-dimethyl-cholesta-8-enol (EC 5.5.1.9; RXN-20436)
   enzyme: 31-norcycloartanol isomerase, gene not recorded (protein cyclopropyl sterol isomerase)
   enzyme: 31-norcycloartanol isomerase [Solanum lycopersicum], encoded by CPI (B6VAZ5)
   enzyme: 31-norcycloartanol isomerase [Nicotiana benthamiana], encoded by CPI
6. 4α,14α-dimethyl-cholesta-8-enol + 3 oxygen + 3 reduced [NADPH-hemoprotein reductase] => 4α-methyl-cholesta-8,14-dienol + formate + 4 H2O + 3 oxidized [NADPH-hemoprotein reductase] + H+ (EC 1.14.14.154; RXN-20438)
   enzyme: 4α,14α-dimethyl-cholesta-8-enol 14α-demethylase, gene not recorded (protein sterol C-14 demethylase)
   enzyme: 4α,14α-dimethyl-cholesta-8-enol 14α-demethylase [Solanum lycopersicum], encoded by CYP51 (K4AT09)
7. 4α-methyl-cholesta-8,14-dienol + NADPH + H+ => 4α-methyl-5α-cholesta-8-en-3-ol + NADP+ (EC 1.3.1.70; RXN-20439)
   enzyme: 4α-methyl-cholesta-8,14-dienol reductase [Solanum lycopersicum], encoded by C14-R (K4CQT4)
8. 4α-methyl-5α-cholesta-8-en-3-ol <=> 4α-methyl-5α-cholest-7-en-3β-ol (EC 5.3.3.5; RXN-4286)
   enzyme: 4α-methyl-5α-cholesta-8-en-3-ol isomerase [Solanum lycopersicum], encoded by 8,7 SI (K4CAF3); located in endoplasmic reticulum membrane
9. 4α-methyl-5α-cholest-7-en-3β-ol + 6 ferrocytochrome b5 + 3 oxygen + 5 H+ => 4α-carboxy-5α-cholest-7-en-3β-ol + 6 ferricytochrome b5 + 4 H2O (EC 1.14.18.M9; RXN-20440)
   enzyme: 4α-methyl 5α-cholest-7-3n-3β-ol-methyl-monooxygenase [Solanum lycopersicum], encoded by SMO4 (K4C357); located in endoplasmic reticulum membrane
   enzyme: 4α-methyl 5α-cholest-7-3n-3β-ol-methyl-monooxygenase [Nicotiana benthamiana], encoded by SMO4 (Q5J954)
10. 4α-carboxy-5α-cholest-7-en-3β-ol + NAD+ => lathosterone + NADH + CO2 (EC 1.1.1.418; RXN-20441)
   enzyme: 4α-carboxy-5α-cholest-7-en-3β-ol 3-dehydrogenase [Nicotiana benthamiana], encoded by 3βHSD (Q14RS5)
   enzyme: 4α-carboxy-5α-cholest-7-en-3β-ol 3-dehydrogenase [Solanum lycopersicum], encoded by 3βHSD-2 (K4BA43); located in endoplasmic reticulum membrane
11. lathosterone + NADPH + H+ => lathosterol + NADP+ (EC 1.1.1.270; RXN-20442)
   enzyme: lathosterone reductase [Solanum lycopersicum], encoded by SDR (Q9LEG3)
12. lathosterol + 2 ferrocytochrome b5 + oxygen + 2 H+ => 7-dehydrocholesterol + 2 ferricytochrome b5 + 2 H2O (EC 1.14.19.20; 1.14.21.6-RXN)
   enzyme: 5α-cholest-7-en-3β-ol,NAD(P)H:oxygen 5-oxidoreductase [Homo sapiens], encoded by SC5DL (O75845); located in endoplasmic reticulum membrane
   enzyme: lathosterol 5(6)-desaturase [Solanum lycopersicum], encoded by C5-SD2 (K4BBC6); located in endoplasmic reticulum membrane
13. 7-dehydrocholesterol + NADPH + H+ => cholesterol + NADP+ (EC 1.3.1.21; RXN66-323)
   enzyme: cholesterol:NADP+ Δ7 -oxidoreductase [Homo sapiens], encoded by DHCR7 (Q9UBM7); inhibited by BM15766, triparanol, trans-1, 4-bis(2-chlorobenzylaminomethyl)cyclohexane dihydrochloride; located in endoplasmic reticulum membrane
   enzyme: 7-dehydrocholesterol reductase [Solanum lycopersicum], encoded by 7-DR2 (K4C9C7); located in endoplasmic reticulum membrane
   enzyme: 7-dehydrocholesterol reductase, gene not recorded (protein Δ5,7-sterol-Δ7 reductase 2)
   enzyme: 7-dehydrocholesterol reductase [Nicotiana benthamiana], encoded by 7-DR2

Genes (14): SSR2, SMO3, 3βHSD, 3βHSD-2, SDR, CPI, CYP51, C14-R, 8,7 SI, SMO4, SC5DL, C5-SD2, DHCR7, 7-DR2

Identifier: PWY18C3-1
Pathway class: Sterol Biosynthesis
Linked pathways: cycloartenol -> cycloartenol biosynthesis; cholesterol -> solasodine and soladulcidine biosynthesis
Expected taxonomic range: Viridiplantae
Expected taxonomic range: Viridiplantae
